Organism: Influenza A virus (A/Duck/Hong Kong/2986.1/2000(H5N1))
EC: 3.2.1.18
Specific function: Catalyzes the removal of terminal sialic acid residues from viral and cellular glycoconjugates. Cleaves off the terminal sialic acids on the glycosylated HA during virus budding to facilitate virus release. Additionally helps virus spread through the circulation by further removing sialic acids from the cell surface. These cleavages prevent self-aggregation and ensure the efficient spread of the progeny virus from cell to cell. Otherwise, infection would be limited to one round of replication. Described as a receptor-destroying enzyme because it cleaves a terminal sialic acid from the cellular receptors. May facilitate viral invasion of the upper airways by cleaving the sialic acid moieties on the mucin of the airway epithelial cells. Likely to plays a role in the budding process through its association with lipid rafts during intracellular transport. May additionally display a raft-association independent effect on budding. Plays a role in the determination of host range restriction on replication and virulence. Sialidase activity in late endosome/lysosome traffic seems to enhance virus replication.
Domains: Neur (PF00064)

Gene Ontology
Biological process: carbohydrate metabolic process; viral budding from plasma membrane
Cellular component: integral to membrane; host cell plasma membrane; virion membrane
Molecular function: metal ion binding; exo-alpha-(2->3)-sialidase activity; exo-alpha-(2->6)-sialidase activity; exo-alpha-(2->8)-sialidase activity

References
PMID 11878904

Protein: Neuraminidase (gene NA, UniProt Q8QPK2, HMDBP14362)